Organism: Pseudomonas aeruginosa PAO1
Location: Cytoplasmic
General function: oxidation-reduction process
Specific function: oxidoreductase activity, catalytic activity, FMN binding

Protein: probable FMN oxidoreductase (PA3723); also called yqjM